Protein complexes predicted from mass spectrometry experiments, hu.MAP 3.0, confidence level 6 of 6 (1 is the highest)
Organism: Homo sapiens

Complex 13402.1: TFEC, MITF, TFEB, TFE3, METTL25
Complex 13403.1: OR8B8, ISG20L2
Complex 13404.1: LDOC1, RTL8B, PEG10, RTL8A, NPL
Complex 13405.1: MVP, MAP9
Complex 13406.1: AFP, HIBADH, ASTE1, DCUN1D4, ADCY10, ZNF692, BAZ2A
Complex 13407.1: WDPCP, HUWE1, HPS1, FUZ, CPLANE2, INTU
Complex 13408.1: SNX2, BMP6, SNX1, HEPACAM, HENMT1, PAMR1, SNX32, C1orf87, IGFBPL1, KLHL1, SNX6, SNX5
Complex 13409.1: NCOA4, PRELID2
Complex 13410.1: ESPN, C6orf132, PDE12, PNPLA8, BAIAP2L1
Complex 13411.1: PABPN1L, CCDC69, PMPCB, NPPA, SPINK2, GCHFR, DEFB1, AMPD2, PMPCA, ODAPH, MEI1, KCNV2, TRPC4AP, NUDT8, SOST, TACO1, MRM3
Complex 13412.1: TTC7B, CIMIP5
Complex 13413.1: TSHB, RICTOR, MKNK2
Complex 13414.1: TRAT1, HYCC2, CIMIP5
Complex 13415.1: SOWAHB, SOWAHC, RNF169, ZNF503, HIPK2, ZNF703, FBRSL1, FAM53C
Complex 13416.1: MT1F, DAO, DCUN1D2, KLHL42
Complex 13417.1: SVOPL, ZPLD1, RTN4
Complex 13418.1: B7WP89, TTK, ABHD17B, SIMC1, GOLPH3L, C5AR2
Complex 13419.1: SKAP2, FYB2, SKAP1
Complex 13420.1: PLAC9, WFDC6, EMILIN2
Complex 13421.1: OGT, HCFC1, TET2, THAP6, THAP2, HCFC1R1
Complex 13422.1: FKTN, SLIT3, SEMA3D, PRSS23, NTN1, HOXC6, CCL3, PDGFRA, PRSS12, ST8SIA6, EMX1, SEMA3F, ENPP2, PDGFRL, NDNF, ADAMTS17, ADAMTS15, ADAMTS19, C1QTNF7, HS3ST3B1
Complex 13423.1: ERLIN1, DUSP3, SCGB1D4
Complex 13424.1: ANKRD33B, HPCAL1, MVD, NCALD, MAP3K9, HPCA, MAP3K10, SSX1, DTX2
Complex 13425.1: HOXB9, HOXC9
Complex 13426.1: ZNF708, GJD4
Complex 13427.1: CYP2C8, CYP2C9, CYP2C18, CYP2C19, CDK16, SLC75A1, AACS, TMEM260
Complex 13428.1: AHCYL1, PITX1, CHD9, CREB3L3, FAM13C, FGF11, AHCYL2
Complex 13429.1: LPAR6, SLC22A8, ABHD17A, ORMDL1
Complex 13430.1: COASY, CNTROB, KCTD14
Complex 13431.1: KRT16, KRT3, KRT6C, KRT76, KRT77, KRT78
Complex 13432.1: ECI2, HERC2, XPA, SSBP1, ECH1, NEURL4, PRIMPOL, MAP7D2, SPZ1, ZNF286A, CLEC1B, FBXL5, ZNF451, USP16
Complex 13433.1: CEACAM16, ODF2
Complex 13434.1: PPP1R15A, EN2, PLEKHA1
Complex 13435.1: GRB10, UEVLD, MORN4, MYO3A, NYAP2
Complex 13436.1: EIF4E1B, EIF4G3, EIF4EBP3, EIF4E2, GIGYF1, EIF4E, EIF4EBP1, EIF4EBP2, GIGYF2, EIF4ENIF1, ANGEL1
Complex 13437.1: MUSK, ALPL, SEC11A, HES1, SPCS2, HYAL4, PVRIG, FBXL14, SEC11C, RTN4R, TREM1, ADAM30, SPCS1, WNT6
Complex 13438.1: KCNJ12, ADCK2, ABCB9, KCNMB3
Complex 13439.1: GSS, CALHM5
Complex 13440.1: WDR27, CNTRL, RBMXL3, GOLGA1, ADAM18
Complex 13441.1: PSPH, UPF3A
